Organism: Vibrio cholerae O1 biovar eltor str. N16961
Source: RegPrecise 3
Regulator type: RNA regulatory element
Size: 8 genes in 1 operons
Method: comparative genomics reconstruction; positions are relative to the first gene's start codon

Regulated operons:
Operon hisG-hisD-hisC-hisB-hisH-hisA-hisF-hisI
  Element: CATCACCATCATCAT... at -170 (score 72.7)
  hisG (VC1132): ATP phosphoribosyltransferase (EC 2.4.2.17)
  hisD (VC1133): Histidinol dehydrogenase (EC 1.1.1.23)
  hisC (VC1134): Histidinol-phosphate aminotransferase (EC 2.6.1.9)
  hisB (VC1135): Histidinol-phosphatase (EC 3.1.3.15) / Imidazoleglycerol-phosphate dehydratase (EC 4.2.1.19)
  hisH (VC1136): Imidazole glycerol phosphate synthase amidotransferase subunit (EC 2.4.2.-)
  hisA (VC1137): Phosphoribosylformimino-5-aminoimidazole carboxamide ribotide isomerase (EC 5.3.1.16)
  hisF (VC1138): Imidazole glycerol phosphate synthase cyclase subunit (EC 4.1.3.-)
  hisI (VC1139): Phosphoribosyl-AMP cyclohydrolase (EC 3.5.4.19) / Phosphoribosyl-ATP pyrophosphatase (EC 3.6.1.31)

Regulon: His_leader regulon
Biological process: Histidine biosynthesis
Regulator family: RF00514
Regulog: His_leader - Vibrionales
